Curated model of A. baumannii ATCC 19606 (BioModels MODEL2406250008): Fatty acid biosynthesis (octadecanoic acid; c18:0)
Organism: Acinetobacter baumannii ATCC 19606 = CIP 70.34 = JCM 6841
1 reaction and 8 genes.

- Acetyl-[acyl-carrier protein] + 8 Malonyl-[acyl-carrier protein] + 16 NADPH → 16 NADP+ + Octadecanoyl-[acyl-carrier protein] + 8 CO2 + 8 Acyl-carrier protein in the cytoplasm. synthesis of octadecanoyl-[acyl-carrier protein] (EC 1.1.1.100, 1.3.1.9, 2.3.1.41, 2.3.1.180, 4.2.1.-), encoded by PROKKA_03462 and PROKKA_00604 and (PROKKA_03267 or PROKKA_02588 or PROKKA_02772 or PROKKA_00377) and PROKKA_00091 and PROKKA_02657.